Reaction: 1,2-Diacyl-sn-glycerol(16:1(9Z)/20:5(5Z,8Z,11Z,14Z,17Z)) (MNXM1091529) + (9Z,12Z)-octadecadienoyl-CoA (MNXM735506) = Triacylglycerol (16:1(9Z)/20:5(5Z,8Z,11Z,14Z,17Z)/18:2(9Z,12Z)) (MNXM1094207) + CoA (MNXM727276)
Not balanced or not checked.

The same reaction in each source database:
- BiGG: Coenzyme A + Triacylglycerol (16:1(9Z)/20:5(5Z,8Z,11Z,14Z,17Z)/18:2(9Z,12Z)) = Linoleic coenzyme A + 1,2-Diacyl-sn-glycerol(16:1(9Z)/20:5(5Z,8Z,11Z,14Z,17Z))

Names: Acyl-CoA: diacylglycerol acyltransferase (16:1(9Z)/20:5(5Z,8Z,11Z,14Z,17Z)/18:2(9Z,12Z))

Source identifiers: BiGG ACOADAGAT_HDE_EPA_LNA_c
MetaNetX MNXR154277
